Reaction: 6-methylthiopurine 5'-monophosphate ribonucleotide:diphosphate phospho-D-ribosyltransferase
KEGG reaction R08238

[Equation]
6-Methylmercaptopurine + 5-Phospho-alpha-D-ribose 1-diphosphate <=> 6-Methylthiopurine 5'-monophosphate ribonucleotide + Diphosphate

[Compounds]
- Diphosphate (C00013, H4P2O7)
- 5-Phospho-alpha-D-ribose 1-diphosphate (C00119, C5H13O14P3)
- 6-Methylmercaptopurine (C16614, C6H6N4S)
- 6-Methylthiopurine 5'-monophosphate ribonucleotide (C16615, C11H15N4O7PS)

[Substrate-product pairs]
- 6-Methylmercaptopurine / 6-Methylthiopurine 5'-monophosphate ribonucleotide (RC00122)

[Pathways]
- Drug metabolism - other enzymes (map00983)

[Enzymes]
- hypoxanthine phosphoribosyltransferase (EC 2.4.2.8)

[Orthologs]
- hypoxanthine phosphoribosyltransferase (hprT, hpt, K00760): human HPRT1; Arabidopsis HGPT; E. coli hpt
